# The Lipid-translocating Exporter (LTE) Family (TC 9.A.26)

Transporter Classification Database family. Class 9: Incompletely Characterized Transport Systems; subclass 9.A: Recognized transporters of unknown biochemical mechanism.

The LTE family includes members (see below) which in S. cerevisiae have been implicated in lipid or lipid moiety flipping from the inner leaflet to the outer leaflet of the cytoplasmic membrane bilayer. These proteins have 280-500 aas and 7 putative TMSs sometimes with a sizable hydrophilic loop between TMSs 5 and 6. Several have hydrophilic N- or C-terminal extensions. Their distribution is restricted to the fungal kingdom.

Ceramide is produced by the condensation of a long chain base with a very long chain fatty acid. In Saccharomyces cerevisiae, one of the two major long chain bases is called phytosphingosine (PHS). PHS has been shown to cause toxicity in tryptophan auxotrophic strains of yeast because this bioactive ceramide precursor causes diversion of the high affinity tryptophan permease Tat2 (TC# 2.A.3.10.8) to the vacuole rather than the plasma membrane. Loss of the integral membrane protein Rsb1 increased PHS sensitivity, which was suggested to be due to this protein acting as an ATP-dependent long chain base efflux protein. Loss of the genes encoding the ATP-binding cassette transporter proteins Pdr5 and Yor1 elevate PHS tolerance. This increased resistance was suggested to be due to increased expression of RSB1.

Johnson et al. (2010) provided an alternative view of PHS resistance influenced by Rsb1 and Pdr5/Yor1. A Δrsb1 cell does not exhibit higher internal levels of PHS compared with isogenic wild-type cells. However, tryptophan transport is increased in Δpdr5 yor1 strains and reduced in Δrsb1 cells. Localization and vacuolar degradation of Tat2 are affected in these genetic backgrounds. Finally, internalization of FM4-64 dye suggests that loss of Pdr5 and Yor1 slows normal endocytic rates. Rsb1, Pdr5, and Yor1 thus may regulate the endocytosis of Tat2 and other membrane transporter proteins (Johnson et al., 2010).

Widespread use of azoles has led to the rapid development of drug resistance in Candida albicans. Rta2p, a membrane protein with 7 transmembrane domains, is involved in calcineurin-mediated azole resistance and sphingoid long-chain base release. A G234S mutant enhanced the therapeutic efficacy of fluconazole against systemic candidiasis and significantly increased the accumulation of dihydrosphingosine by decreasing its release. G234 of Rta2p is crucial in calcineurin-mediated fluconazole resistance and dihydrosphingosine transport (Zhang et al. 2015).

The transport reaction presumed to be catalyzed by LTE family members is:

lipid or lipid moiety (in) ⇌ lipid or lipid moiety (out)